# Cinerin I
KEGG compound C09845

Properties:
Formula: C20H28O3
Exact mass: 316.2038
Mol weight: 316.43

Pathways:
alpha-Linolenic acid metabolism (map00592)

Classification:
Phytochemical compounds > Terpenoids > Monoterpenoids (C10) > Others

Cross-references:
CAS: 97-12-1
PubChem: 12032
KNApSAcK: C00003033
NIKKAJI: J19.772F
